# beta-D-Mannosyl-R
KEGG compound C04942

Properties:
  Formula: C6H11O6R

Reactions:
  UDP-N-acetyl-alpha-D-glucosamine + beta-D-Mannosyl-R <=> UDP + 4-(N-Acetyl-beta-D-glucosaminyl)-beta-D-mannosyl-R (R07259, EC 2.4.1.144)

Comment:
  Generic compound in reaction hierarchy
  R = glycoprotein

Cross-references:
  PubChem: 7483
  ChEBI: 12384
